A drug

Properties:
* Component: (Darunavir | Darunavir ethanolate), Cobicistat, Emtricitabine, (Tenofovir alafenamide | Tenofovir alafenamide fumarate)

Efficacy:
* Antiviral

Diseases:
* HIV-1 infection

Targets:
* HIV protease
* HIV-1 reverse transcriptase

Pathways of the targets:
* Viral genome structure (ko03230)
* Viral replication (ko03240)
* Viral life cycle - HIV-1 (ko03250)

Metabolism:
* Enzyme: CYP3A, CYP2D6, CTSA
* Transporter: ABCB1

Interactions:
* CYP inhibition: CYP3A, CYP2D6
* Transporter inhibition: ABCB1, ABCG2, SLCO1B1, SLCO1B3

Class:
* Antiviral
* DG03107  Anti-HIV agent
* Metabolizing enzyme substrate
* DG01644  CYP2D6 substrate
* DG01633  CYP3A/CYP3A4 substrate
* Metabolizing enzyme inhibitor
* DG01645  CYP2D6 inhibitor
* DG02852  CYP3A/CYP3A4 inhibitor
* Transporter substrate
* DG01665  ABCB1 substrate
* DG03001  CTSA substrate
* Transporter inhibitor
* DG01622  ABCB1 inhibitor
* DG02862  ABCG2 inhibitor
* DG02865  SLCO1B1 inhibitor
* DG02907  SLCO1B3 inhibitor

The drug described above: Darunavir, cobicistat, emtricitabine and tenofovir alafenamide
KEGG drug D11382
Also called: Symtuza (TN)

Classification:
* Anatomical Therapeutic Chemical (ATC) classification > J ANTIINFECTIVES FOR SYSTEMIC USE > J05 ANTIVIRALS FOR SYSTEMIC USE > J05A DIRECT ACTING ANTIVIRALS > J05AR Antivirals for treatment of HIV infections, combinations > J05AR22 Emtricitabine, tenofovir alafenamide, darunavir and cobicistat
* USP drug classification > Antivirals > Anti-HIV Combinations > Cobicistat/ Darunavir/ Emtricitabine/ Tenofovir Alafenamide
* Therapeutic category of drugs in Japan > 6  Agents against pathologic organisms and parasites > 62  Chemotherapeutics > 625  Antivirals > 6250  Antivirals
* Drug groups > Antiviral > DG03107  Anti-HIV agent
* Drug groups > Metabolizing enzyme substrate > DG01644  CYP2D6 substrate
* Drug groups > Metabolizing enzyme substrate > DG01633  CYP3A/CYP3A4 substrate
* Drug groups > Metabolizing enzyme inhibitor > DG01645  CYP2D6 inhibitor
* Drug groups > Metabolizing enzyme inhibitor > DG02852  CYP3A/CYP3A4 inhibitor
* Drug groups > Transporter substrate > DG01665  ABCB1 substrate
* Drug groups > Transporter substrate > DG03001  CTSA substrate
* Drug groups > Transporter inhibitor > DG01622  ABCB1 inhibitor
* Drug groups > Transporter inhibitor > DG02862  ABCG2 inhibitor
* Drug groups > Transporter inhibitor > DG02865  SLCO1B1 inhibitor
* Drug groups > Transporter inhibitor > DG02907  SLCO1B3 inhibitor
* Antimicrobials > Antivirals > Polyprotein cleavage inhibitor > HIV protease inhibitor
* New drug approvals in Europe [br08329.html] > European public assessment reports (EPAR) authorised medicine
* Drug metabolizing enzymes and transporters [br08309.html] > Drug metabolizing enzymes
* Drug metabolizing enzymes and transporters [br08309.html] > Drug transporters

Comment:
* Darunavir is a substrate of CYP3A; it is also an inhibitor of CYP3A, CYP2D6 and P-gp.
* Cobicistat is metabolized by CYP3A and CYP2D6 and inhibits CYP3A, CYP2D6, P-gp, BCRP, OATP1B1 and OATP1B3.
* Tenofovir alafenamide is a substrate of CTSA, CYP3A and P-gp.
* Therapeutic category: 6250
* ATC code: J05AR22
* Product: D11382<JP/US>

Cross-references:
* PubChem: 384585360
